cypermethrin
Oncorhynchus mykiss, Comparative Toxicogenomics Database, MeSH C017160

Cypermethrin results in decreased activity of protein:
- ACHE, CAT (PMID 33412942)

Cypermethrin results in increased activity of protein:
- CASP3, MPO (PMID 30801904)

Cypermethrin results in increased expression of protein:
- GPT (PMID 30801904)

Interactions in context:
- Acetylcysteine inhibits the reaction [cypermethrin results in decreased activity of ACHE protein] (PMID 33412942)
- Acetylcysteine inhibits the reaction [cypermethrin results in increased activity of CASP3 protein] (PMID 33412942)
- Acetylcysteine inhibits the reaction [cypermethrin results in decreased activity of CAT protein] (PMID 33412942)
- Acetylcysteine inhibits the reaction [cypermethrin results in increased expression of GPT protein] (PMID 30801904)
- Acetylcysteine inhibits the reaction [cypermethrin results in increased activity of MPO protein] (PMID 30801904, 33412942)

Effects on cell and tissue processes:
- cypermethrin affects acylglycerol homeostasis, in Blood (PMID 30801904)
- [cypermethrin affects acylglycerol homeostasis] which results in decreased abundance of Glycerides, in Blood (PMID 30801904)
- Acetylcysteine inhibits the reaction [cypermethrin results in decreased arylesterase activity], in Blood (PMID 30801904)
- cypermethrin results in decreased arylesterase activity, in Blood (PMID 30801904)
- Acetylcysteine inhibits the reaction [[cypermethrin results in increased cellular response to DNA damage stimulus] which results in increased abundance of 8-Hydroxy-2'-Deoxyguanosine], in Blood (PMID 30801904)
- cypermethrin results in increased cellular response to DNA damage stimulus, in Blood (PMID 30801904)
- [cypermethrin results in increased cellular response to DNA damage stimulus] which results in increased abundance of 8-Hydroxy-2'-Deoxyguanosine, in Blood (PMID 30801904)
- Acetylcysteine inhibits the reaction [[cypermethrin results in increased detection of oxidative stress] which results in increased abundance of Malondialdehyde], in Gills (PMID 33412942)
- Acetylcysteine inhibits the reaction [[cypermethrin results in increased detection of oxidative stress] which results in increased abundance of Malondialdehyde], in Liver (PMID 33412942)
- Acetylcysteine inhibits the reaction [[cypermethrin results in increased detection of oxidative stress] which results in increased abundance of Malondialdehyde], in Kidney (PMID 33412942)
- cypermethrin results in increased detection of oxidative stress, in Gills (PMID 33412942)
- cypermethrin results in increased detection of oxidative stress, in Liver (PMID 33412942)
- cypermethrin results in increased detection of oxidative stress, in Kidney (PMID 33412942)
- [cypermethrin results in increased detection of oxidative stress] which results in increased abundance of Malondialdehyde, in Gills (PMID 33412942)
- [cypermethrin results in increased detection of oxidative stress] which results in increased abundance of Malondialdehyde, in Liver (PMID 33412942)
- [cypermethrin results in increased detection of oxidative stress] which results in increased abundance of Malondialdehyde, in Kidney (PMID 33412942)
- Acetylcysteine inhibits the reaction [[cypermethrin results in increased DNA modification] which results in increased abundance of 8-Hydroxy-2'-Deoxyguanosine], in Gills (PMID 33412942)
- Acetylcysteine inhibits the reaction [[cypermethrin results in increased DNA modification] which results in increased abundance of 8-Hydroxy-2'-Deoxyguanosine], in Liver (PMID 33412942)
- Acetylcysteine inhibits the reaction [[cypermethrin results in increased DNA modification] which results in increased abundance of 8-Hydroxy-2'-Deoxyguanosine], in Kidney (PMID 33412942)
- cypermethrin results in increased DNA modification, in Gills (PMID 33412942)
- cypermethrin results in increased DNA modification, in Liver (PMID 33412942)
- cypermethrin results in increased DNA modification, in Kidney (PMID 33412942)
- [cypermethrin results in increased DNA modification] which results in increased abundance of 8-Hydroxy-2'-Deoxyguanosine, in Gills (PMID 33412942)
- [cypermethrin results in increased DNA modification] which results in increased abundance of 8-Hydroxy-2'-Deoxyguanosine, in Liver (PMID 33412942)
- [cypermethrin results in increased DNA modification] which results in increased abundance of 8-Hydroxy-2'-Deoxyguanosine, in Kidney (PMID 33412942)
- Acetylcysteine inhibits the reaction [cypermethrin results in decreased glutathione peroxidase activity], in Liver (PMID 33412942)
- Acetylcysteine inhibits the reaction [cypermethrin results in decreased glutathione peroxidase activity], in Kidney (PMID 33412942)
- cypermethrin results in decreased glutathione peroxidase activity, in Liver (PMID 33412942)
- cypermethrin results in decreased glutathione peroxidase activity, in Kidney (PMID 33412942)
- Acetylcysteine inhibits the reaction [cypermethrin results in decreased superoxide dismutase activity], in Gills (PMID 33412942)
- Acetylcysteine inhibits the reaction [cypermethrin results in decreased superoxide dismutase activity], in Liver (PMID 33412942)
- Acetylcysteine inhibits the reaction [cypermethrin results in decreased superoxide dismutase activity], in Kidney (PMID 33412942)
- cypermethrin results in decreased superoxide dismutase activity, in Gills (PMID 33412942)
- cypermethrin results in decreased superoxide dismutase activity, in Liver (PMID 33412942)
- cypermethrin results in decreased superoxide dismutase activity, in Kidney (PMID 33412942)
